SWD1 (SGD:S000000064)
Organism: Saccharomyces cerevisiae S288C
Type: Gene Ontology causal activity model

Annotated activities:
- SWD1 acts in telomere maintenance [mutant phenotype: PMID 11742990]
- SWD1 acts in subtelomeric heterochromatin formation [mutant phenotype: PMID 11687631]
- SWD1 acts in regulation of DNA-templated transcription [mutant phenotype: PMID 11687631]
Other statements:
- SWD1 (contributes to histone H3K4 methyltransferase activity) [mutant phenotype: PMID 11752412]
- SWD1 (part of Set1C/COMPASS complex) [physical interaction: PMID 11687631]